yybP-ykoY regulon
Bacillus subtilis subsp. subtilis str. 168, RegPrecise 3

Regulator family: RF00080
Regulog: yybP-ykoY - Bacillales
Regulator type: RNA regulatory element
Size: 2 genes in 2 operons
Method: comparative genomics reconstruction; positions are relative to the first gene's start codon

Regulated operons:
- ykoY. Element: GAAATCCCAAAGGGG... at -28 (score 81). Genes: ykoY (BSU13440): Membrane protein TerC, possibly involved in tellurium resistance.
- yybP. Element: TGAACACTCCAAAGG... at -316 (score 75.8). Genes: yybP (BSU40560): Putative secreted protein.
